Neurokinin-1 Receptor Antagonists
Homo sapiens, Comparative Toxicogenomics Database, MeSH D064729

Interactions in context:
- Neurokinin-1 Receptor Antagonists inhibits the reaction [TAC1 protein modified form results in increased phosphorylation of SMAD3 protein] (PMID 28647476)
- Neurokinin-1 Receptor Antagonists inhibits the reaction [TAC1 protein modified form results in increased expression of TGFB1 protein] (PMID 28647476)

Effects on cell and tissue processes:
- Neurokinin-1 Receptor Antagonists inhibits the reaction [TAC1 protein modified form results in decreased positive regulation of cell death], in Hepatic Stellate Cells, Cell Line (PMID 28647476)
- Neurokinin-1 Receptor Antagonists inhibits the reaction [TAC1 protein modified form results in increased positive regulation of hepatic stellate cell proliferation], in Hepatic Stellate Cells, Cell Line (PMID 28647476)
